The ATP Binding Protein (ATP-BP) Family (TC 9.B.331)

Transporter Classification Database family. Class 9: Incompletely Characterized Transport Systems; subclass 9.B: Putative transport proteins.

The ATP Binding Protein (ATP-BP) Family

These proteins are annotated as either ATP binding proteins or ATPases in the NCBI protein database. The three proteins numbered 9.B.331.1.1, 1.2 and 1.3 map adjacent to each other, adjacent to a MOP superfamily protein of TC# 2.A.66.12.6, and also adjacent (on the other side) to a disulfide oxidoreductase and a hydrogenase. These three proteins may have an internal triplication based on hydrophathy profiles. TC Blast searches suggest they may have limited sequence similarity for motifs also found in the ATPases of various ABC transporters.